Reaction: C80 Medium chain length phenyl Polyhydroxyalkanoate (MNXM1092055) + CoA (MNXM727276) = Pre existent Polyhydroxyalkanoate granule (MNXM1092425) + 3 Hydroxyphenyloctanoyl CoA (MNXM1092462)
Not balanced or not checked.
Compounds:
- C80 Medium chain length phenyl Polyhydroxyalkanoate (MNXM1092055; biggM:C80pPHA)
- CoA (MNXM727276; chebi:57287), C21H32N7O16P3S, charge -4, SMILES CC(C)(COP(=O)([O-])OP(=O)([O-])OC[C@H]1O[C@@H](N2C=NC3=C2N=CN=C3N)[C@H](O)[C@@H]1OP(=O)([O-])[O-])[C@@H](O)C(=O)NCCC(=O)NCCS
- Pre existent Polyhydroxyalkanoate granule (MNXM1092425; biggM:PHAg)
- 3 Hydroxyphenyloctanoyl CoA (MNXM1092462; biggM:R_3hpoctacoa)

The same reaction in each source database:
- BiGG: Coenzyme A + C80 Medium chain length phenyl Polyhydroxyalkanoate = Pre existent Polyhydroxyalkanoate granule + 3 Hydroxyphenyloctanoyl CoA

Names: Poly 3 hydroxyalkanoate polymerase R 3 Hydroxyphenyloctanoyl CoA

Source identifiers: BiGG PHAPCP80
MetaNetX MNXR160626
